Pathway figure: TLR-induced microbial resistance
Paper: Inhaled innate immune ligands to prevent pneumonia. Scott E Evans, et al. Br J Pharmacol. 2011 May;163(1):195-206. PMC3085878, F3
Possible Homo sapiens genes, matched automatically to the figure's text: TLR1, TLR4, TLR2, TLR6, TLR5, CD14, IRAK4, TLR3, TLR7, TLR8, TLR9, IRAK2, IRAK1, TRAF6, TRAF3, TAB2, TAB1, TANK, TBK1, IRF1, IRF5, IRF3

Caption: TLR-induced microbial resistance. Detection of microbial PAMPs, endogenous DAMPs or synthetic ligands by lung epithelial TLRs results in receptor-specific recruitment of the TIR adaptors MyD88, Mal, TRIF and/or TRAM. TRIF-dependent signalling from TLR3 and TLR4 activates TRAF3 signalling via TANK and TBK1-IKK complex, as well as RIP1-TAK1-dependent activation of the canonical IKK complex. Together, these TRIF-dependent pathways promote transcription of inflammatory mediators, type I interferons and antimicrobial effectors via IRF3, IRF7 and NF-κB translocation to the nucleus. MyD88-dependent signalling from TLR 4, 2/1, 2/6, 5, 7, 8 and 9 proceeds by IRAK activation. All of the MyD88-utilizing TLRs can activate IRAK4 signalling (with or without IRAK2), leading to activation of IRAK1-TRAF6. In turn, TRAF6 activates the TAK1-TAB1/2 complex, which promotes IKK and MAPKK signalling. NF-κB, JNK and p38 signalling then results in transcription of inflammatory and antimicrobial genes. Direct MyD88-dependent IRAK1 activation by TLR 7, 8 and 9 also results in activation of TRAF3-IRF7 and TRAF6-IRF1-dependent transcription of inflammatory and antimicrobial genes. Chemokines are secreted basolaterally to recruit leucocytes to participate in defence of the lungs. Microbicidal effectors are directed apically, such as antimicrobial polypeptides and oxidases that generate ROS. Further, the epithelium utilizes TLR-dependent, non-transcriptionally regulated events to kill pathogens, such as p38-dependent activation of oxidases. (DAMPs, danger-associated molecular patterns; ER, endoplasmic reticulum; IKK, IκB kinase; IRAK, Interleukin-1 receptor-associated kinase; IRF, interferon regulatory factor; JNK, c-Jun N-terminal kinases pathway; Mal, MyD88-adapter-like, also known as TIRAP for TIR domain containing adaptor protein; MKK, MAP kinase kinase; MyD88, myeloid differentiation primary response gene 88; p38, p38 mitogen-activated protein (MAP) kinase pathway; PAMPs, pathogen-associated molecular patterns; RIP1, receptor-interacting protein 1; ROS, reactive oxygen species; TAB, TGF-beta activated kinase 1/MAP3K7 binding protein; TANK, TRAF family member-associated NF-κB activator; TBK1, TANK-binding kinase 1; TIR, Toll/interleukin-1 receptor; TLRs, Toll-like receptors; TRAF, TNF receptor associated factor; TRAM, TRIF-related adaptor molecule, also known as TICAM-2; TRIF, TIR-domain-containing adapter-inducing interferon-β, also known as TICAM-1 for Toll-like receptor adaptor molecule 1.)
